Caption: Schema of the antitumor effect of AZD5153 sensitizing gastric cancer cells to talazoparib. AZD5153 inhibits the ATR/CHK1 pathway activated by DNA damage by downregulating MUS81 expression, causing gastric cancer cells to continue mitosis with damaged DNA, ultimately leading to cell death.
Paper: MUS81 Inhibition Enhances the Anticancer Efficacy of Talazoparib by Impairing ATR/CHK1 Signaling Pathway in Gastric Cancer. Tao Wang, et al. Front Oncol. 2022;12:844135. PMC9035870, F7
Pathway figure: MUS81 Inhibition Enhances the Anticancer Efficacy of Talazoparib by Impairing ATR/CHK1 Signaling Pathway in Gastric Cancer
